Arachidonate Biosynthesis (MetaCyc pathway class)

ModelSEED biochemistry holds 26 reactions in this class.

Broader classes: Polyunsaturated Fatty Acid Biosynthesis; Unsaturated Fatty Acid Biosynthesis; Fatty Acid Biosynthesis; Fatty Acid and Lipid Biosynthesis

Pathways whose reactions all fall in this class (6):
- γ-linolenate biosynthesis II (animals) (3 reactions)
- arachidonate biosynthesis I (6-desaturase, lower eukaryotes) (14 reactions)
- arachidonate biosynthesis II (bacteria) (1 reactions)
- arachidonate biosynthesis III (6-desaturase, mammals) (12 reactions)
- arachidonate biosynthesis IV (8-detaturase, lower eukaryotes) (8 reactions)
- arachidonate biosynthesis V (8-detaturase, mammals) (6 reactions)